Pathway figure: Proposed model to explain the molecular mechanism of Bmal1 deficiency influenced the HIF1Alpha-VEGF axis in the chondrocytes
Paper: Deletion of clock gene Bmal1 impaired the chondrocyte function due to disruption of the HIF1α-VEGF signaling pathway. Zhengmin Ma, et al. Cell Cycle. 2019;18(13):1473-1489. PMC6592248, Figure 8
Automatic matches of the figure's words to Homo sapiens gene names (unchecked): VEGFD, VEGFB, PGF, VEGFA, VEGFC, CLOCK, PER1, PC

Caption: Schematic diagram of proposed model to explain the molecular mechanism of Bmal1 deficiency influenced the HIF1α-VEGF axis in the chondrocytes. The BMAL1/CLOCK complex could not only trigger the circadian rhythms by binding to DNA elements E-box in the promoters of target genes, for example, Cry1 and Per1 but also regulate the HIF1α activity in chondrocytes. Then, the affected HIF1α by ablation of BMAL1 in chondrocytes inhibited the downstream factor, for example, VEGF and finally induced a disordered endochondral ossification afterbirth.
